Microbial Egress: A Hitchhiker's Guide to Freedom
Microbial Egress: A Hitchhiker's Guide to Freedom. Ana Traven, et al. PLoS Pathog. 2014 Jul;10(7):e1004201. PMC4110034, F1

Intrinsic apoptosis is dependent on mitochondrial damage by Bax and Bak and activation of caspase-3. Caspase-3 can also be activated via cell surface receptors such as TNFR in the pathway of extrinsic apoptosis. Pyroptosis depends on caspase-1, which is activated by cytosolic NLRs, and caspase-11, for which the precise signaling pathway needs to be determined. Necroptosis requires Ripk1 and 3 and MLKL. Representative intracellular pathogens are listed that modulate these host suicide programs, either by blocking (red) or inducing (green) their activation.

Candidate Homo sapiens genes, from OCR of the figure and alias matching: MLKL, RIPK1, RIPK3, CASP3, BAX, CASP1
